Cancer‐associated fibroblasts in breast cancer: Challenges and opportunities
Cancer‐associated fibroblasts in breast cancer: Challenges and opportunities. Dengdi Hu, et al. Cancer Commun (Lond). 2022 May;42(5):401-434. PMC9118050, F2

Molecular mechanisms of fibroblast activation. CXCL12 and TGF‐β activate fibroblasts by binding to CXCR4 and TGF‐β receptors, respectively, inducing the upregulation of α‐SMA and secretion of TGF‐β and CXCL12. Wnt7a also activates fibroblasts by binding to the TGF‐β receptor. TGF‐β and PDGF downregulate IDH3α by binding to the TGF‐β receptor and PDGFR, respectively. Downregulation of IDH3α increased the levels of effective α‐KG and HIF1α, resulting in enhanced glycolysis and attenuated OXPHOS. The binding of OPN to CD44 and integrin αvβ3 activate fibroblasts via AKT and ERK signaling pathway, respectively, which converge to upregulate α‐SMA, FSP1 and FAP, and the activated fibroblasts secrete increased CXCL1, CXCL2, COX2, IL‐6, OPN and collagen. Exosomal miR‐9 increases the motility of fibroblasts and upregulate α‐SMA expression. Exosomal miR‐125b downregulates TP53INP1 and TP53, activating fibroblasts characterized by upregulated α‐SMA. Exosomal miR‐222 reduces LBR expression and increases α‐SMA and FSP1 expression. Exosomal miR‐146a downregulates TXNIP, activating the β‐catenin pathway and upregulating α‐SMA and FAP expression. MiR‐370‐3p from exosomes downregulates CYLD and upregulates NFκB, increasing the motility and paracrine signaling of IL‐1β, IL‐6 and IL‐8 in fibroblasts. Exosomal survivin increases the motility of fibroblasts and upregulates the levels of α‐SMA and vimentin. Abbreviations: TGF‐β, transforming growth factor beta; CXCL12, C‐X‐C motif chemokine ligand 12; CXCR4, C‐X‐C motif chemokine receptor 4; PDGF, platelet‐derived growth factor; PDGFR, platelet‐derived growth factor receptor; IDH3α, isocitrate dehydrogenase 3α; α‐KG, α‐ketoglutarate; HIF1α, hypoxia inducible factor 1 subunit alpha; OXPHOS, oxidative phosphorylation; OPN, osteopontin; AKT, AKT serine/threonine kinase; ERK, mitogen‐activated protein kinase 1; α‐SMA, alpha smooth muscle actin; FSP1, fibroblast‐specific protein‐1; FAP, fibroblast activation protein alpha; COX2, cyclooxygenase‐2; IL, interleukin; OPN, osteopontin; TP53INP1, tumor protein p53 inducible nuclear protein 1; LBR, lamin B receptor; TXNIP, thioredoxin interacting protein; CYLD, cylindromatosis; NFκB, nuclear factor kappa B subunit 1

Text mining of the figure suggests these Homo sapiens genes: CXCL12, CXCR4, WNT7A, SMAD2, SMAD3, IDH3A, HIF1A, CD44, FAP, CXCL1, CXCL2, MT-CO2, TP53INP1, TP53, MIR146A, MIR222, LBR, TXNIP, CTNNB1, CYLD
Text mining of the figure suggests these Mus musculus genes: Cxcl12, Cxcr4, Wnt7a, Smad2, Smad3, Caf, Idh3a, Hif1a, Cd44, Fap, Cxcl1, Cxcl2, mt-Co2, Mir222, Lbr, Txnip, Ctnnb1, Cyld
